Bioorthogonal chemistry-based RNA labeling technologies: evolution and current state
Bioorthogonal chemistry-based RNA labeling technologies: evolution and current state. Jerrin Thomas George, et al. Chem Commun (Camb). ;56(82):12307-12318. PMC7611129, F6

(a) Steps involved in the metabolic labeling of nascent RNA with AMU. Since AMU is not metabolically incorporated into RNA, the corresponding triphosphate (AMUTP) is transfected using 1,2-dioleoyl-3-trimethylammonium propane (DOTAP), which is then efficiently incorporated into nascent RNA by endogenous RNA polymerases., Other transfection agents like Lipofectamine did not work well as compared to DOTAP. Alternatively, an engineered UCK2 enzyme involved in the pyrimidine salvage pathway readily assists in metabolic incorporation of AMU into RNA. (b) Tyrosine residue (Y65) in the active site hinders the C5 position of the substrate analog of UTP (PDB: 1UEI).

Text mining of the figure suggests these Mus musculus genes: oh, Uck2, Ntp
